MNXR183467: 10-deoxymethymycin,NADPH:oxygen oxidoreductase (pikromycin-forming)

Reaction: 10-deoxymethymycin (MNXM1363803) + 2 H(+) (MNXM1) + 2 O2 (MNXM735438) + 2 NADPH (MNXM738702) = novamethymycin (MNXM146299) + 2 NADP(+) (MNXM5) + 2 H2O (WATER)
Mass and charge balanced.
Compounds:
- 10-deoxymethymycin (MNXM1363803; chebi:63307), C25H44NO6, charge 1, SMILES CC[C@H]1OC(=O)[C@H](C)[C@@H](O[C@@H]2O[C@H](C)C[C@H]([NH+](C)C)[C@H]2O)[C@@H](C)C[C@@H](C)C(=O)/C=C/[C@H]1C
- H(+) (MNXM1; mnx:PROTON), H, charge 1, SMILES [H+]
- O2 (MNXM735438; chebi:15379), O2, charge 0, SMILES O=O
- NADPH (MNXM738702; chebi:57783), C21H26N7O17P3, charge -4, SMILES NC(=O)C1=CN([C@@H]2O[C@H](COP(=O)([O-])OP(=O)([O-])OC[C@H]3O[C@@H](N4C=NC5=C4N=CN=C5N)[C@H](OP(=O)([O-])[O-])[C@@H]3O)[C@@H](O)[C@H]2O)C=CC1
- novamethymycin (MNXM146299; chebi:77354), C25H44NO8, charge 1, SMILES C[C@@H]1C[C@H]([NH+](C)C)[C@@H](O)[C@H](O[C@H]2[C@@H](C)C[C@@H](C)C(=O)/C=C/[C@](C)(O)[C@@H]([C@@H](C)O)OC(=O)[C@@H]2C)O1
- NADP(+) (MNXM5; chebi:58349), C21H25N7O17P3, charge -3, SMILES NC(=O)C1=CC=C[N+]([C@@H]2O[C@H](COP(=O)([O-])OP(=O)([O-])OC[C@H]3O[C@@H](N4C=NC5=C4N=CN=C5N)[C@H](OP(=O)([O-])[O-])[C@@H]3O)[C@@H](O)[C@H]2O)=C1
- H2O (WATER; mnx:WATER), H2O, charge 0, SMILES [H]O[H]

The same reaction in each source database:
- ModelSEED rxn40376 (10-deoxymethymycin,NADPH:oxygen oxidoreductase (pikromycin-forming)): 2 NADPH + 2 O2 + 2 H+ + YC-17 = 2 H2O + 2 NADP + Novamethymycin
